diphenyl ether 2,3-diol (cpd32693) in ModelSEED biochemistry

formula C12H10O3, charge 0, mass 202.209; SMILES Oc1cccc(Oc2ccccc2)c1O; InChIKey HLRZKIOOLGZAFC-UHFFFAOYSA-N

MetaCyc CPD-18741

Formed in:
- NAD + (1S,2S)-3-phenoxycyclohexa-3,5-diene-1,2-diol => NADH + H+ + diphenyl ether 2,3-diol (rxn43591, EC 1.3.1.56)
Consumed in:
- O2 + diphenyl ether 2,3-diol => H+ + (2Z,4E)-2-hydroxy-6-oxo-6-phenoxyhexa-2,4-dienoate (rxn45212)